Regulon: GalR regulon
Organism: Vibrio harveyi ATCC BAA-1116
Source: RegPrecise 3
Regulator type: Transcription factor
Regulation mode: repressor
Size: 2 genes in 2 operons
Method: comparative genomics reconstruction; positions are relative to the first gene's start codon
Biological process: Galactose utilization
Effector: Galactose
Regulator family: LacI
Regulator locus tag: VIBHAR_03325
Regulog: GalR - Vibrionales

Regulated operons:
- galR. Site: CTAAGATAACGTTTATACAT at -149 (score 4.7). Genes: galR (VIBHAR_03325): Transcriptional regulator for galactose and lactose utilization, LacI family.
- galE. Sites: TTGTGTAAACGTTTATACAT at -254 (score 6); TTGTGGAAACGTTTGCTCTA at -153 (score 5.4). Genes: galE (VIBHAR_03331): UDP-glucose 4-epimerase (EC 5.1.3.2).
